# YTHDF2 (YTH N6-methyladenosine RNA binding protein F2)

Organism: Homo sapiens
Source: PhosphoSitePlus regulatory sites

Modified sites with a known effect (5):
- S39 phosphorylation: DDFEPYLsPQARPNN | function: protein stabilization | process: carcinogenesis, induced; cell growth, induced; apoptosis, inhibited; RNA stability, inhibited | PMID 33420027
- K281 sumoylation: DIGTWDNkGPVAKAP | function: sumoylation; receptor internalization, inhibited | process: RNA stability, inhibited | other binding: RNA (induced) | note: inhibits EBV  lytic replication, SUMOylation enhances its binding to and degradation of EBV lytic transcripts | PMID 38236021
- T381 phosphorylation: SQAGSGStPSEPHPV | function: protein stabilization | process: carcinogenesis, induced; cell growth, induced; apoptosis, inhibited; RNA stability, inhibited | PMID 33420027
- K571 sumoylation: QEEEESVkKERQGRG | function: sumoylation; molecular association, regulation; receptor internalization, inhibited | process: carcinogenesis, induced; RNA stability, inhibited; transcription, induced | other binding: RNA (induced) | note: increases its binding af?nity of m6 A-modi?ed mRNAs ; inhibits EBV  lytic replication, SUMOylation enhances its binding to and degradation of EBV lytic transcripts | PMID 33577677; 38236021
- K572 sumoylation: EEEESVKkERQGRGK | function: sumoylation; receptor internalization, inhibited | process: RNA stability, inhibited | other binding: RNA (induced) | note: inhibits EBV  lytic replication, SUMOylation enhances its binding to and degradation of EBV lytic transcripts | PMID 38236021

Protein type: RNA processing; RNA-binding
UniProt: Q9Y5A9
